Pathway figure: Cellular energy pathway
Paper: Metabolomics in Lung Inflammation: A High Resolution 1H NMR Study of Mice Exposed to Silica Dust. Jian Zhi Hu, et al. Toxicol Mech Methods. ;18(5):385-398. PMC2890313, F9
Text mining of the figure suggests these Homo sapiens genes: WDTC1

Caption: Cellular energy pathway. A schematic drawing of the major metabolic pathways that control energy utilization. Based on our results on MCPM, we hypothesize that lipid breakdown is somehow linked to the MCPM pathway.
